# TDRD5 (tudor domain containing 5)

Organism: Homo sapiens
Source: CollecTRI2
Regulator class: candidate transcription cofactor
Content: signed links from curated resources and from text mining of abstracts (ExTRI2); counts in brackets are statements of an increase or a decrease

Activated targets (3):
- PRM1 (protamine 1): ExTRI2; PMID 21383078
- PRM2 (protamine 2): ExTRI2; PMID 21383078
- TNP1 (transition protein 1): ExTRI2; PMID 21383078

Repressed targets (2):
- TERF2 (telomeric repeat binding factor 2): ExTRI2; PMID 21383078
- CREM (cAMP responsive element modulator): ExTRI2; PMID 21383078
